Catalase (gene CAT, UniProt P04040, HMDBP01582, locus 11p13)

Organism: Homo sapiens
EC: 1.11.1.6
Location: Peroxisome
General function: Involved in catalase activity
Specific function: Occurs in almost all aerobically respiring organisms and serves to protect cells from the toxic effects of hydrogen peroxide. Promotes growth of cells including T-cells, B-cells, myeloid leukemia cells, melanoma cells, mastocytoma cells and normal and transformed fibroblast cells.
Domains: Catalase (PF00199), Catalase-rel (PF06628)

Reactions:
reaction R00009 (experimental data)
reaction R00602 (experimental data)
reaction R02670 (experimental data)

Associated metabolites:
Heme; NADP; Manganese; Oxygen; Formaldehyde; 3-Hydroxyanthranilic acid; Methanol; Water; Superoxide; Hydrogen peroxide; Cinnavalininate; Fomepizole (PMID 240743, 3416882, 8423764); Hydrogen Ion

Pathways:
Amyotrophic lateral sclerosis (map05014); Degradation of Superoxides (SMP00468); Disulfiram Action Pathway (SMP00429); Ethanol Degradation (SMP00449); Glyoxylate and dicarboxylate metabolism (map00630); Peroxisome (map04146); Tryptophan metabolism (map00380); Tryptophan metabolism (map00380)

Gene Ontology:
Biological process: purine nucleobase metabolic process; negative regulation of apoptotic process; response to vitamin E; negative regulation of NF-kappaB transcription factor activity; cholesterol metabolic process; response to hypoxia; protein homotetramerization; purine nucleotide catabolic process; cellular response to growth factor stimulus; UV protection; triglyceride metabolic process; response to hyperoxia; positive regulation of phosphatidylinositol 3-kinase cascade; positive regulation of NF-kappaB transcription factor activity; positive regulation of cell division; menopause; hydrogen peroxide catabolic process; hemoglobin metabolic process; aerobic respiration
Cellular component: mitochondrial intermembrane space; cytosol; endoplasmic reticulum; plasma membrane; lysosome; Golgi apparatus; peroxisomal matrix; peroxisomal membrane
Function: peroxidase activity; heme binding; antioxidant activity; iron ion binding; transition metal ion binding; binding; metal ion binding; cation binding; catalase activity; ion binding
Molecular function: NADP binding; metal ion binding; catalase activity; heme binding; protein homodimerization activity; aminoacylase activity
Process: metabolic process; oxidation reduction; response to stimulus; response to stress; response to oxidative stress

References:
PMID 14702039, PMID 15489334, PMID 18083107, PMID 12665801, PMID 16554811, PMID 3755525, PMID 3755526, PMID 11728823, PMID 8282800, PMID 7882369, PMID 6548744, PMID 10666617, PMID 10656833, PMID 11134921